Reaction: N-acetyl-beta-neuraminate (MNXM1106047) + 2 Ferrocytochrome b5 (MNXM726619) + O2 (MNXM735438) = N-glycoloylneuraminate (MNXM1106131) + 2 Ferricytochrome b5 (MNXM726600) + H2O (WATER)
Not balanced or not checked.

The same reaction in each source database:
- ModelSEED: O2 + 2 H+ + 2 Ferrocytochrome b5 + N-Acetyl-beta-neuraminate = H2O + NeuNGc + 2 Ferricytochrome b5

Names: N-acetylneuraminate,ferrocytochrome-b5:oxygen oxidoreductase (N-acetyl-hydroxylating); R01803; CMP-N-acetylneuraminate monooxygenase
EC numbers: 1.14.18.2 (CMP-N-acetylneuraminate monooxygenase)
Source identifiers: ModelSEED rxn15253
MetaNetX MNXR173245
